NAD(+) biosynthesis in Enterobacter sp. (strain 638)

Class: Cofactor biosynthesis

Sub-pathway: NAD(+) from deamido-NAD(+) (ammonia route)
Step 1 of 1: NH(3)-dependent NAD(+) synthetase, gene nadE (Ent638_1704), UniProt A4W9K3, EC 6.3.1.5
  deamido-NAD(+) + NH4(+) + ATP = AMP + diphosphate + NAD(+) + H(+) [RHEA:21188]
  Evidence for the pathway: by sequence model

Sub-pathway: nicotinate D-ribonucleotide from nicotinate
Step 1 of 1: Nicotinate phosphoribosyltransferase, gene pncB (Ent638_1450), UniProt A4W8V0, EC 6.3.4.21
  5-phospho-alpha-D-ribose 1-diphosphate + nicotinate + ATP + H2O = nicotinate beta-D-ribonucleotide + ADP + phosphate + diphosphate [RHEA:36163]
  Evidence for the pathway: by sequence model

Sub-pathway: quinolinate from iminoaspartate
Step 1 of 1: Quinolinate synthase, gene nadA (Ent638_1241), UniProt A4W892, EC 2.5.1.72
  iminosuccinate + dihydroxyacetone phosphate => quinolinate + phosphate + 2 H2O + H(+) [RHEA:25888]
  Cofactors: [4Fe-4S] cluster
  Location: Cytoplasm
  Function: Catalyzes the condensation of iminoaspartate with dihydroxyacetone phosphate to form quinolinate.
  Evidence for the pathway: by sequence model
